Target: ALKBH8
Organism: Homo sapiens
Identifier: Q96BT7
Protein name: tRNA (carboxymethyluridine(34)-5-O)-methyltransferase ALKBH8

Regulation collected from pathway and interaction resources:
ATM (Serine-protein kinase ATM) acts on ALKBH8 [SPIKE; PMID 17525332]
AR (Androgen receptor) regulates transcription of ALKBH8 [HTRIdb; PMID 20610535]
Binding partners, no direction known: TRMT112 [HINT, IntAct, Lit-BM-17; PMID 20123966, 20308323, 34948388]

Intercellular roles and location: intracellular